A drug

Properties:
- Formula: C20H38NO2. Br
- Exact mass: 403.2086
- Mol weight: 404.4252

Efficacy:
- Antispasmodic

Pathways of the targets:
- Neuroactive ligand-receptor interaction (hsa04080)
- Cholinergic synapse (hsa04725)

Interactions:
- Drug interaction

Class:
- Neuropsychiatric agent
- DG01491  Muscarinic cholinergic receptor antagonist

Name of this drug: Diponium bromide (JAN/INN)
KEGG drug D01463
Also called: Dipenine bromide

Classification:
- Drug groups > Neuropsychiatric agent > DG01491  Muscarinic cholinergic receptor antagonist
- Target-based classification of drugs > G Protein-coupled receptors > Rhodopsin family > Acetylcholine (muscarinic) > CHRM

Cross-references:
- CAS: 2001-81-2
- PubChem: 7848526
- ChEBI: 31510
- LigandBox: D01463
- NIKKAJI: J220.084H
